MNXR102070: Nitrilase

Reaction: (indol-3-yl)acetonitrile + 2 H2O = (indol-3-yl)acetate + NH4(+)
Mass and charge balanced.
Compounds:
- (indol-3-yl)acetonitrile (MNXM1746; chebi:17566), C10H8N2, charge 0, SMILES N#CCC1=CNC2=C1C=CC=C2
- H2O (WATER; mnx:WATER), H2O, charge 0, SMILES [H]O[H]
- (indol-3-yl)acetate (MNXM383; chebi:30854), C10H8NO2, charge -1, SMILES O=C([O-])CC1=CNC2=C1C=CC=C2
- NH4(+) (MNXM729302; chebi:28938), H4N, charge 1, SMILES [H][N+]([H])([H])[H]
EC numbers: 3.5.5.1 (nitrilase)

The same reaction in each source database:
- BiGG NTRLASE (Nitrilase): Ammonium + Indole 3 acetate C10H8NO2 = 2 H2O H2O + Indole 3 acetonitrile C10H8N2
- KEGG R03093 (3-indoleacetonitrile aminohydrolase): 3-Indoleacetonitrile + 2 H2O <=> Indole-3-acetate + Ammonia
- MetaCyc RXN-1404: (indol-3-yl)acetonitrile + 2 H2O => (indol-3-yl)acetate + ammonium
- Rhea 45776: (indol-3-yl)acetonitrile + 2 H2O = (indol-3-yl)acetate + NH4(+)
- ModelSEED rxn02219 (3-Indoleacetonitrile aminohydrolase; Probable hydrolase NIT2; R03093; nitrilase): 2 H2O + 3-Indoleacetonitrile = NH3 + Indoleacetate
- ModelSEED rxn30415 (nitrilase; 3-Indoleacetonitrile aminohydrolase; NTRLASE; Probable hydrolase NIT2): 2 H2O + 3-Indoleacetonitrile = NH3 + Indoleacetate
- ModelSEED rxn38356 (RXN-1404.e; 3-Indoleacetonitrile aminohydrolase; Probable hydrolase NIT2; nitrilase): 2 H2O + 3-Indoleacetonitrile = NH3 + Indoleacetate
